Reaction: 4 D-mannose (MNXM1364107) + (GlcNAc)2(Man)5(Asn)1 (MNXM174084) = N-{alpha-Man-(1->3)-[alpha-Man-(1->2)-alpha-Man-(1->6)]-alpha-Man-(1->6)-[alpha-Man-(1->6)-[alpha-Man-(1->2)-alpha-Man-(1->2)]-alpha-Man-(1->3)]-beta-Man-(1->4)-beta-GlcnAc-(1->4)-beta-GlcNAc}-L-Asn residue (MNXM2842) + 4 H2O (WATER)
Not balanced or not checked.
Compounds:
- D-mannose (MNXM1364107; chebi:4208), C6H12O6, charge 0, SMILES OC[C@H]1OC(O)[C@@H](O)[C@@H](O)[C@@H]1O
- (GlcNAc)2(Man)5(Asn)1 (MNXM174084; seedM:cpd21509)
- N-{alpha-Man-(1->3)-[alpha-Man-(1->2)-alpha-Man-(1->6)]-alpha-Man-(1->6)-[alpha-Man-(1->6)-[alpha-Man-(1->2)-alpha-Man-(1->2)]-alpha-Man-(1->3)]-beta-Man-(1->4)-beta-GlcnAc-(1->4)-beta-GlcNAc}-L-Asn residue (MNXM2842; chebi:59092), C74H122N4O57*2, charge 0, SMILES [*]N[C@@H](CC(=O)N[C@@H]1O[C@H](CO)[C@@H](O[C@@H]2O[C@H](CO)[C@@H](O[C@@H]3O[C@H](CO[C@H]4O[C@H](CO[C@H]5O[C@H](CO)[C@@H](O)[C@H](O)[C@@H]5O[C@H]5O[C@H](CO)[C@@H](O)[C@H](O)[C@@H]5O)[C@@H](O)[C@H](O[C@H]5O[C@H](CO)[C@@H](O)[C@H](O)[C@@H]5O)[C@@H]4O)[C@@H](O)[C@H](O[C@H]4O[C@H](CO[C@H]5O[C@H](CO)[C@@H](O)[C@H](O)[C@@H]5O)[C@@H](O)[C@H](O)[C@@H]4O[C@H]4O[C@H](CO)[C@@H](O)[C@H](O)[C@@H]4O[C@H]4O[C@H](CO)[C@@H](O)[C@H](O)[C@@H]4O)[C@@H]3O)[C@H](O)[C@H]2NC(C)=O)[C@H](O)[C@H]1NC(C)=O)C([*])=O
- H2O (WATER; mnx:WATER), H2O, charge 0, SMILES [H]O[H]

The same reaction in each source database:
- ModelSEED: 4 H2O + (GlcNAc)2(Man)9(Asn)1 = 4 D-Mannose + (GlcNAc)2(Man)5(Asn)1

Names: R_R05982_c

Source identifiers: ModelSEED rxn31491
MetaNetX MNXR179834
